Category: 3p21.1
Organism: Homo sapiens
Source: CancerGeneCensus, chr band

Members (3):
1. BAP1, CACNA1D, PBRM1